Kinetic measurements of one enzymatic reaction
Homo sapiens: With NAD(+) or NADP(+) as acceptor (EC 1.1.1), CBR4 (Q8N4T8). Source: Human carbonyl reductase 4 is a mitochondrial NADPH-dependent quinone reductase (PMID 19000905).
  forward direction; tissue liver; recombinant; pH 7.4, 25 °C; kcat/Km(2,3-Dimethoxy-5-methyl-1,4-benzoquinone) 1.55e+04 M^-1 s^-1, concentration(NADPH) 0.0001 M, kcat 0.068 s^-1, Km(2,3-Dimethoxy-5-methyl-1,4-benzoquinone) 4.4e-06 M

Reaction: NADPH + 2,3-Dimethoxy-5-methyl-1,4-benzoquinone <-> NADP+ + 2,3-Dimethoxy-5-methyl-hydroquinone (SABIO-RK)